Organism: Homo sapiens
Source: CollecTRI2
Regulator class: candidate transcription cofactor
Content: signed links from curated resources and from text mining of abstracts (ExTRI2); counts in brackets are statements of an increase or a decrease

Activated targets (1):
- FGB (fibrinogen beta chain): ExTRI2; PMID 11980910

Targets with no sign in the literature, given a positive sign by the database's default rules (1):
- HNF1B (HNF1 homeobox B): ExTRI2; PMID 33749890

Regulator: PCBD2 (pterin-4 alpha-carbinolamine dehydratase 2)
